Compound: 1-Methyladenosine
KEGG compound C02494

## Properties
* Formula: C11H15N5O4
* Exact mass: 281.1124
* Mol weight: 281.27

## Reactions
* 1-Methyladenosine + H2O <=> 1-Methyladenine + D-Ribose (R03885, EC 3.2.2.13)

## Cross-references
* CAS: 15763-06-1
* PubChem: 5506
* ChEBI: 16020
* NIKKAJI: J130.848C
